Organisms with evidence: Arabidopsis thaliana
Source: PlantCyc 17.0

Reactions in order:
1. all holo-acyl carrier proteins + H2O => 4'-phosphopantetheine + all apo-acyl carrier proteins + H+ (EC 3.1.4.14)
   no enzyme is linked to this step in the database
   follows step 2
2. all apo-acyl carrier proteins + coenzyme A => adenosine 3',5'-bisphosphate + all holo-acyl carrier proteins + H+ (EC 2.7.8.7)
   no enzyme is linked to this step in the database

The pathway described above is: acyl carrier protein metabolism

Identifier: PWY-6012
Pathway class: Protein Modification
Expected taxonomic range: Eukaryota; Bacteria; Archaea
References: PMID 12815048, 16107329

Summary:
All polyketide synthases, fatty-acid synthases and non-ribosomal peptide synthases require post-translational modification of their constituent acyl-carrier-protein (ACP) domains to become catalytically active. The inactive apo-proteins are converted into their active holo-forms by transfer of the 4'-phosphopantetheine moiety of coenzyme A to the side chain hydroxy group of a conserved serine residue in each ACP domain. The human 4'-phosphopantetheinyl transferase enzyme can activate both the ACP domain of the human cytosolic multifunctional fatty acid synthase and that associated with human mitochondria as well as peptidyl-carrier and acyl-carrier proteins from prokaryotes [PMID 12815048]. In yeast, on the other hand, three different enzymes catalyze the activation of different ACP proteins. Removal of the 4-phosphopantetheinyl moiety from holo-ACP is carried out by EC 3.1.4.14, acyl carrier protein phosphodiesterase. The enzyme from E. coli has been characterized, and found not to be essential for growth. Its physiological role of is unknown [PMID 16107329].
